A KEGG ortholog group

[Reactions catalysed]
N6-(Delta2-Isopentenyl)-adenine + H2O + Acceptor <=> Adenine + 3-Methyl-2-butenal + Reduced acceptor (R05708)

[Pathways]
Zeatin biosynthesis (map00908)
Biosynthesis of secondary metabolites (map01110)

[Functional classification]
Enzymes > 1. Oxidoreductases > 1.5  Acting on the CH-NH group of donors > 1.5.99  With unknown physiological acceptors > 1.5.99.12  this ortholog

This ortholog is cytokinin dehydrogenase.
KEGG ortholog K00279
Symbol: CKX
EC: 1.5.99.12

[Genes in model organisms]
Arabidopsis thaliana (thale cress): CKX5, CKX2, CKX1, CKX6, CKX4, CKX7, CKX3
Oryza sativa japonica (Japanese rice): 107275724, 107275892, 107275925, 107276418, CKX1, CKX4, B1046G12.8, CKX5, CKX9, CKX11, CKX3

[Cross-references]
GO: 0019139

[References]
Werner T et al. Cytokinin-deficient transgenic Arabidopsis plants show multiple developmental alterations indicating opposite functions of cytokinins in the regulation of shoot and root meristem activity. Plant Cell 15:2532-50 (2003) doi:10.1105/tpc.014928
Galuszka P et al. Cytokinin oxidase or dehydrogenase? Mechanism of cytokinin degradation in cereals. Eur J Biochem 268:450-61 (2001) doi:10.1046/j.1432-1033.2001.01910.x
Ashikari M et al. Cytokinin oxidase regulates rice grain production. Science 309:741-5 (2005) doi:10.1126/science.1113373
